MNXR102599: Phosphatidylglycerol synthase (n-C18 3)

Reaction: CMP + Phosphatidylglycerophosphate (dioctadec-6-9-12-trienoyl, n-C18 3) = CDP-1,2-dioctadec-6-9-12-trienoylglycerol + sn-glycerol 3-phosphate
Not balanced or not checked.

The same reaction in each source database:
- BiGG PGSA183_6_9_12 (Phosphatidylglycerol synthase (n-C18 3)): CMP C9H12N3O8P + H+ + Phosphatidylglycerophosphate (dioctadec-6-9-12-trienoyl, n-C18 3) = Glycerol 3-phosphate + CDP-1,2-dioctadec-6-9-12-trienoylglycerol
